MNXR110771: (8R,9Z,12Z)-8-hydroperoxyoctadeca-9,12-dienoate hydroxymutase [(7S,8S,9Z,12Z)-7,8-dihydroxyoctadeca-9,12-dienoate-forming]

Reaction: (8R,9Z,12Z)-8-hydroperoxyoctadeca-9,12-dienoate = (7S,8S,9Z,12Z)-7,8-dihydroxyoctadeca-9,12-dienoate
Mass and charge balanced.
Compounds:
- (8R,9Z,12Z)-8-hydroperoxyoctadeca-9,12-dienoate (MNXM1511; chebi:58659), C18H31O4, charge -1, SMILES CCCCC/C=C\C/C=C\[C@@H](CCCCCCC(=O)[O-])OO
- (7S,8S,9Z,12Z)-7,8-dihydroxyoctadeca-9,12-dienoate (MNXM165311; chebi:57468), C18H31O4, charge -1, SMILES CCCCC/C=C\C/C=C\[C@H](O)[C@@H](O)CCCCCC(=O)[O-]
EC numbers: 1.13.11.44 (Transferred entry: 1.13.11.60 and 5.4.4.6); 5.4.4.6 (9,12-octadecadienoate 8-hydroperoxide 8S-isomerase)

The same reaction in each source database:
- KEGG R07062 ((8R,9Z,12Z)-8-hydroperoxyoctadeca-9,12-dienoate hydroxymutase [(7S,8S,9Z,12Z)-7,8-dihydroxyoctadeca-9,12-dienoate-forming]): 8(R)-HPODE <=> (7S,8S)-DiHODE
- MetaCyc RXN-12758: (8R)-HPODE = 7(S),8(S)-DiHODE
- Rhea 25399: (8R,9Z,12Z)-8-hydroperoxyoctadeca-9,12-dienoate = (7S,8S,9Z,12Z)-7,8-dihydroxyoctadeca-9,12-dienoate
- ModelSEED rxn04868 ((8R,9Z,12Z)-8-hydroperoxyoctadeca-9,12-dienoate hydroxymutase [(7S,8S,9Z,12Z)-7,8-dihydroxyoctadeca-9,12-dienoate-forming]; R07062): 8(R)-HPODE = (7S,8S)-DiHODE
- ModelSEED rxn23159 (9,12-octadecadienoate 8-hydroperoxide 8S-isomerase; (8R,9Z,12Z)-8-hydroperoxy-9,12-octadecadienoate mutase ((7S,8S,9Z,12Z)-7,8-dihydroxy-9,12-octadecadienoate-forming); (8R,9Z,12Z)-8-hydroperoxyoctadeca-9,12-dienoate hydroxymutase [(7S,8S,9Z,12Z)-7,8-dihydroxyoctadeca-9,12-dienoate-forming]; 8-hydroperoxide isomerase (ambiguous); RXN-12758.c): 8(R)-HPODE = (7S,8S,9Z,12Z)-7,8-dihydroxy-9,12-octadecadienoate
